Candidate Homo sapiens genes, from OCR of the figure and alias matching: ATF6, EIF2A, ATF4, GRP

Caption: Schematic representation of the unfolded protein response pathway.
Paper: Targeting Cellular Stress Mechanisms and Metabolic Homeostasis by Chinese Herbal Drugs for Neuroprotection. Hsiao-Chien Ting, et al. Molecules. 2018 Feb;23(2):259. PMC6017457, F3
Pathway figure: Schematic representation of the unfolded protein response pathway
